Automatic matches of the figure's words to Homo sapiens gene names (unchecked): IL2, IL15, IFNG, IL1B

Caption: MTX affects several signal transduction pathways implicated in the pathogenesis of rheumatoid arthritis (RA). Dysfunctional intracellular signaling involving deregulated activation of the Janus Kinase/Signal Transducers and Activators of Transcription (JAK/STAT) and nuclear factor-κB (NF-κB) activation pathways play a critical role in RA. MTX seems to be a potent suppressor of JAK/STAT signaling pathway which is responsible for the transduction of multiple pro-inflammatory cytokines implicated in the pathogenesis of RA. MTX reduces JAK1, JAK2, STAT1, and STAT5 phosphorylation. Low dose MTX strongly suppresses levels of phosphorylated STAT5. Moreover, MTX-mediated ROS production activates the mitogen-activated protein kinase (MAPK), Jun-N-terminal kinase (JNK), and JNK-dependent induction of p53, which is the final mediator of inhibition of NF-κB activation. NF-κB is involved in inflammation, immune response and cell proliferation and survival. MTX-mediated JNK activation also activates prototypical JNK downstream targets, c-JUN and c-FOS, components of the AP-1 complex which is involved in the increased expression of pro apoptotic genes (such as TNF-α, Fas-L, and Bak) mediating increased sensitivity of cells to apoptosis.
Paper: Methotrexate an Old Drug with New Tricks. Yosra Bedoui, et al. Int J Mol Sci. 2019 Oct;20(20):5023. PMC6834162, Figure 4
Pathway figure: MTX affects several signal transduction pathways implicated in the pathogenesis of rheumatoid arthritis (RA)
